EC 3.1.3.16: protein-serine/threonine phosphatase (BRENDA) (part 4 of 30)
Reaction: [a protein]-serine/threonine phosphate + H2O = [a protein]-serine/threonine + phosphate

Natural substrates and products (continued):
- the enzyme is involved in regulation of diverse cellular processes and signaling pathways including embryonic development, cell proliferation, cell death, and cancer, overview, PP5 is involved in stress response negatively regulating ASK-1 dependent apoptosis and promoting tumor growth, PP2A is regulated by the small t antigen of SV40 and polyomavirus, and is involved in targeting of nuclear transcription factors, e.g. HAND1 and HAND2, overview; Homo sapiens [Gallego 2005]
- the enzyme is involved in regulation of diverse cellular processes and signaling pathways including embryonic development, cell proliferation, cell death, circadian rhythm and cancer, overview, knockout of the PP2A regulator alpha4 causes p53-regulated apoptosis correlated with increased phosphorylation of p53 and JNK, PP2A is involved in regulation of PERIOD degradation and de/phosphorylation important in cricadian rhythm, overview; Drosophila melanogaster [Gallego 2005]
- the enzyme is involved in regulation of many biological processes, e.g. glycogen metabolism, cell-cycle progression, and muscle relaxation, regulatory mechanism involving myosin phosphatase targeting subunit MYPT1 in smooth muscle relaxation, overview; Gallus gallus [Terrak 2004]
- the expression of wild type PP2A catalytic subunit suppresses the MAPK kinase 3 phosphorylation; Mus musculus [Kim 2008]
- the holoenzyme plays a role in organelle assembly and is essential for maturation of the centrosome and regulation of chromatin activities, it is involved in spliceosomal assembly via interaction with the survival of motor neuron complexes, PP4 regulates several cellular signalling routes, including the NF-kappaB and the target of rapamycin pathways, PP4 plays a role in DNA damage response and decrease histone deacetylase activity, phylogenetic tree and PPP phosphome, overview; Homo sapiens [Cohen 2005]
- the holoenzyme plays a role in organelle assembly and is essential for maturation of the centrosome, PP4 homologues participate in the nutrient sensing pathway, pathway modeling overview, and confers resistance to the anticancer DNA-binding agents cisplatin and oxaliplatin, phylogenetic tree and PPP phosphome, overview; Saccharomyces cerevisiae [Cohen 2005]
- the holoenzyme plays a role in organelle assembly and is essential for maturation of the centrosome, overview, PP4 depletion results in disrupted centrosome maturation and a decreased number of chiasmata between homologous chromosomes during meiosis in oocytes; Caenorhabditis elegans [Cohen 2005]
- the holoenzyme plays a role in organelle assembly and is essential for maturation of the centrosome, phylogenetic tree and PPP phosphome, overviewe; Drosophila melanogaster [Cohen 2005]
- the minimal PP1-binding domains of regulators GADD34, PNUTS, and spinophilin bind PP1x02with strong affinities. The catalytic domain PPZ1cat binds GADD34 less effectively, as compared to the phosphatase PP1, largely due to an inability of GADD34552-567 to productively bind the PhiPhi motif binding pocket, pulldown assays, overview. The altered PhiPhi binding pocket and the presence of the Z1-helix negatively impact the binding of the regulators to PPZ1. PPZ1, compared to PP1alpha, does not effectively pull down either PNUTS or spinophilin (about 85% less binding); Candida albicans [Chen 2016b]
- [a protein]-serine/threonine phosphate + H2O -> [a protein]-serine/threonine + phosphate; Homo sapiens, Plasmodium falciparum, Streptococcus pneumoniae serotype 4, Streptococcus pneumoniae serotype 4 TIGR4, Streptococcus pneumoniae serotype 4 Rx1, Streptococcus pneumoniae serotype 4 ATCC BAA-334, Candida albicans, Streptococcus pyogenes serotype M1, Streptococcus pyogenes serotype M28, Thermococcus kodakarensis [Hengge 2015, Hollin 2016, Ulrych 2016, Li 2018, Chen 2016b, Kant 2015, Yun 2018]
- [AKT1 protein]-serine/threonine phosphate + H2O -> [AKT1 protein]-serine/threonine + phosphate; Homo sapiens [Calvayrac 2018]
- [anti-anti-sigma factor SpoIIAA]-serine/threonine phosphate + H2O -> [anti-anti-sigma factor SpoIIAA]-serine/threonine + phosphate; Bacillus subtilis, Bacillus subtilis 168 [Janczarek 2018]
- [anti-sigma factor antagonist protein]-serine/threonine phosphate + H2O -> [anti-sigma factor antagonist protein]-serine/threonine + phosphate; Synechocystis sp. PCC 6803, Synechocystis sp. PCC 6803 Kasuza [Janczarek 2018]
- [aquaporin-2]-serine/threonine phosphate + H2O -> [aquaporin-2]-serine/threonine + phosphate; Mus musculus, Rattus norvegicus, Rattus norvegicus Sprague-Dawley [LeMaire 2017]
- [ComD]-serine/threonine phosphate + H2O -> [ComD]-serine/threonine + phosphate (substrate is a competence-specific receptor of the TCS ComDE system); Streptococcus pneumoniae [Janczarek 2018]
- [CpG]-serine/threonine phosphate + H2O -> [CpG]-serine/threonine + phosphate (substrate is a ribosome-associated GTPase); Bacillus subtilis, Bacillus subtilis 168 [Janczarek 2018]
- [DivIVA]-serine/threonine phosphate + H2O -> [DivIVA]-serine/threonine + phosphate (substrate is a protein involved in cell division); Streptococcus pneumoniae [Janczarek 2018]
- [EF-G translation factor]-serine/threonine phosphate + H2O -> [EF-G translation factor]-serine/threonine + phosphate; Bacillus subtilis, Bacillus subtilis 168 [Janczarek 2018]
- [EF-Tu translation factor]-serine/threonine phosphate + H2O -> [EF-Tu translation factor]-serine/threonine + phosphate; Bacillus subtilis, Listeria monocytogenes serotype 1/2a, Bacillus subtilis 168, Listeria monocytogenes serotype 1/2a ATCC BAA-679, Listeria monocytogenes serotype 1/2a EGD-e [Janczarek 2018]
- [elongation factor 2alpha]-serine/threonine phosphate + H2O -> [elongation factor 2alpha]-serine/threonine + phosphate; Homo sapiens [Peti 2015]
- [EmbR]-serine/threonine phosphate + H2O -> [EmbR]-serine/threonine + phosphate (substrate is a transcriptional regulator of embCAB operon); Mycobacterium tuberculosis, Mycobacterium tuberculosis H37Rv [Janczarek 2018]
- [FHA-1]-serine/threonine phosphate + H2O -> [FHA-1]-serine/threonine + phosphate (the substrate is a FHA-domain-containing protein involved in hemolysin-coregulated protein 1 (Hcp1) secretion); Pseudomonas aeruginosa, Pseudomonas aeruginosa ATCC 15692, Pseudomonas aeruginosa 1C, Pseudomonas aeruginosa PRS 101, Pseudomonas aeruginosa DSM 22644, Pseudomonas aeruginosa CIP 104116, Pseudomonas aeruginosa LMG 12228, Pseudomonas aeruginosa JCM 14847 [Janczarek 2018]
- [GraR]-serine/threonine phosphate + H2O -> [GraR]-serine/threonine + phosphate (substrate is a TCS response regulator); Staphylococcus aureus [Janczarek 2018]
- [HPr kinase]-serine/threonine phosphate + H2O -> [HPr kinase]-serine/threonine + phosphate; Bacillus subtilis, Bacillus subtilis 168 [Janczarek 2018]
- [HPr protein]-serine/threonine phosphate + H2O -> [HPr protein]-serine/threonine + phosphate (substrate is a phosphocarrier protein involved in the phosphotransferase system); Mycoplasma pneumoniae, Mycoplasma pneumoniae FH, Mycoplasma pneumoniae NBRC 14401, Mycoplasma pneumoniae ATCC 15531, Mycoplasma pneumoniae DSM 22911, Mycoplasma pneumoniae NCTC 10119 [Janczarek 2018]
- [MAP1B protein]-serine/threonine phosphate + H2O -> [MAP1B protein]-serine/threonine + phosphate (enzyme PP1 dephosphorylates mode II sites only of MAP1B phosphorylation); Homo sapiens [Hoffman 2017]
- [MAP1B protein]-serine/threonine phosphate + H2O -> [MAP1B protein]-serine/threonine + phosphate (enzyme PP2A can dephosphorylate both modes of MAP1B phosphorylation); Homo sapiens [Hoffman 2017]
- [MAP1B protein]-serine/threonine phosphate + H2O -> [MAP1B protein]-serine/threonine + phosphate (enzyme calcineurin dephosphorylates mode I sites only of MAP1B phosphorylation); Homo sapiens [Hoffman 2017]
- [MAP2 protein]-serine/threonine phosphate + H2O -> [MAP2 protein]-serine/threonine + phosphate; Homo sapiens [Hoffman 2017]
- [MapZ]-serine/threonine phosphate + H2O -> [MapZ]-serine/threonine + phosphate (substrate is a protein involved in cell division); Streptococcus pneumoniae [Janczarek 2018]
- [MgrA]-serine/threonine phosphate + H2O -> [MgrA]-serine/threonine + phosphate (substrate is a global transcriptional regulator); Staphylococcus aureus [Janczarek 2018]
- [MurC]-serine/threonine phosphate + H2O -> [MurC]-serine/threonine + phosphate (substrate is a protein involved in peptydoglycan synthesis); Streptococcus pneumoniae [Janczarek 2018]
- [P-HLP]-serine/threonine phosphate + H2O -> [P-HLP]-serine/threonine + phosphate (substrate is a histone-like protein); Streptococcus pyogenes serotype M6, Streptococcus pyogenes serotype M6 ATCC BAA-946 [Janczarek 2018]
- [P35]-serine/threonine phosphate + H2O -> [P35]-serine/threonine + phosphate (substrate is a Mn2+-dependent inorganic diphosphatase); Streptococcus agalactiae [Janczarek 2018]
- [PapA5]-serine/threonine phosphate + H2O -> [PapA5]-serine/threonine + phosphate; Mycobacterium tuberculosis, Mycobacterium tuberculosis H37Rv [Janczarek 2018]
- [PBPA]-serine/threonine phosphate + H2O -> [PBPA]-serine/threonine + phosphate (substrate is a cell wall biosynthesis protein); Mycobacterium tuberculosis, Mycobacterium tuberculosis H37Rv [Janczarek 2018]
- [Pkn5]-serine/threonine phosphate + H2O -> [Pkn5]-serine/threonine + phosphate (substrate is a negative effector protein of development, vegetative growth and formation of fruiting bodies); Myxococcus xanthus, Myxococcus xanthus DK 1622 [Janczarek 2018]
- [PknA]-serine/threonine phosphate + H2O -> [PknA]-serine/threonine + phosphate; Mycobacterium tuberculosis, Mycobacterium tuberculosis H37Rv [Janczarek 2018]
- [PknB]-serine/threonine phosphate + H2O -> [PknB]-serine/threonine + phosphate (substrate is a serine/threonine protein kinase involved in cell signaling); Streptococcus mutans [Janczarek 2018]
- [PknB]-serine/threonine phosphate + H2O -> [PknB]-serine/threonine + phosphate (substrate is a serine/threonine protein kinase involved in cell signaling and cell growth); Mycobacterium tuberculosis [Janczarek 2018]
- [PknH]-serine/threonine phosphate + H2O -> [PknH]-serine/threonine + phosphate (substrate is a serine/threonine protein kinase involved in cell signaling and cell growth); Mycobacterium tuberculosis [Janczarek 2018]
- [PknJ]-serine/threonine phosphate + H2O -> [PknJ]-serine/threonine + phosphate (substrate is a serine/threonine protein kinase involved in cell signaling and cell growth); Mycobacterium tuberculosis [Janczarek 2018]
- [PpaC]-serine/threonine phosphate + H2O -> [PpaC]-serine/threonine + phosphate (substrate is an inorganic diphosphatase); Streptococcus agalactiae [Janczarek 2018]
- [PrkC]-serine/threonine phosphate + H2O -> [PrkC]-serine/threonine + phosphate (substrate PrkC or BA-Stk1 is a serine/threonine protein kinase involved in cell signaling, survival within macrophages, and virulence); Bacillus anthracis [Janczarek 2018]
- [PrkC]-serine/threonine phosphate + H2O -> [PrkC]-serine/threonine + phosphate (substrate is a serine/threonine protein kinase involved in cell signaling, biofilm formation, and sporulation); Bacillus subtilis, Bacillus subtilis 168 [Janczarek 2018]
- [PrkD]-serine/threonine phosphate + H2O -> [PrkD]-serine/threonine + phosphate (substrate PrkD is a dual-specificity tyrosine phosphorylation-regulated kinase); Bacillus anthracis [Janczarek 2018]
- [PrkG]-serine/threonine phosphate + H2O -> [PrkG]-serine/threonine + phosphate (substrate PrkG is a dual-specificity tyrosine phosphorylation-regulated kinase); Bacillus anthracis [Janczarek 2018]
- [protein I-1]-serine/threonine phosphate + H2O -> [protein I-1]-serine/threonine + phosphate (substrate is a regulatory subunit I-1 (PPP1R1A) of phosphatase PP1, dephosphorylation of I-1 at Thr35 by PP2A deactivates I-1 and thus activates enzyme PP1); Homo sapiens [Heijman 2017]
- [protein]-L-serine phosphate + H2O -> [protein]-L-serine + phosphate; Sulfolobus acidocaldarius, Sulfolobus acidocaldarius MW001 [Reimann 2013]
- [protein]-L-threonine phosphate + H2O -> [protein]-L-threonine + phosphate; Sulfolobus acidocaldarius [Reimann 2013]
- [protein]-serine/threonine phosphate + H2O -> [protein]-serine/threonine + phosphate; Debaryomyces hansenii, Debaryomyces hansenii JCM 1990, Debaryomyces hansenii DBH93, Debaryomyces hansenii ATCC 36239, Debaryomyces hansenii NBRC 0083, Debaryomyces hansenii CBS 767, Debaryomyces hansenii IGC 2968, Streptococcus pneumoniae, Enterococcus faecium, Streptococcus mutans, Synechocystis sp. PCC 6803, Mycobacterium tuberculosis, Mycoplasmopsis synoviae, Bacillus subtilis, Bacillus anthracis, Streptococcus agalactiae, Streptococcus pyogenes serotype M6, Staphylococcus aureus, Myxococcus xanthus, Mycoplasma pneumoniae, Mycoplasma genitalium, Listeria monocytogenes serotype 1/2a, Pseudomonas aeruginosa, Escherichia coli, Nostoc sp. PCC 7120 = FACHB-418, Rhizobium leguminosarum bv. viciae, Pseudomonas aeruginosa ATCC 15692, Bacillus subtilis 168, Mycoplasma pneumoniae FH, Myxococcus xanthus DK 1622, Mycoplasma genitalium NCTC 10195, Mycoplasma pneumoniae NBRC 14401, Pseudomonas aeruginosa 1C, Synechocystis sp. PCC 6803 Kasuza, Mycoplasma genitalium ATCC 33530, Mycoplasma pneumoniae ATCC 15531, Pseudomonas aeruginosa PRS 101, Mycoplasma pneumoniae DSM 22911, Listeria monocytogenes serotype 1/2a ATCC BAA-679, Pseudomonas aeruginosa DSM 22644, Nostoc sp. PCC 7120 = FACHB-418 UTEX 2576, Pseudomonas aeruginosa CIP 104116, Pseudomonas aeruginosa LMG 12228, Nostoc sp. PCC 7120 = FACHB-418 SAG 25.82, Streptococcus pyogenes serotype M6 ATCC BAA-946, Mycoplasmopsis synoviae 53, Mycoplasma genitalium G-37, Listeria monocytogenes serotype 1/2a EGD-e, Pseudomonas aeruginosa JCM 14847, Mycoplasma pneumoniae NCTC 10119, Mycolicibacterium smegmatis, Mycobacterium tuberculosis H37Rv, Homo sapiens [Chawla 2017, Janczarek 2018, Sharma 2016, Heijman 2017]
- [PurA]-serine/threonine phosphate + H2O -> [PurA]-serine/threonine + phosphate (substrate is a serine/threonine protein kinase involved in cell signaling and cell aggregation); Streptococcus agalactiae [Janczarek 2018]
- [PykA]-serine/threonine phosphate + H2O -> [PykA]-serine/threonine + phosphate (i.e. pyruvate kinase); Mycobacterium tuberculosis [Janczarek 2018]
- [RitR]-serine/threonine phosphate + H2O -> [RitR]-serine/threonine + phosphate (substrate is a transcriptional regulator); Streptococcus pneumoniae [Janczarek 2018]
- [RR06]-serine/threonine phosphate + H2O -> [RR06]-serine/threonine + phosphate (substrate is a TCS response regulator); Streptococcus pneumoniae [Janczarek 2018]
- [Rv0019c]-serine/threonine phosphate + H2O -> [Rv0019c]-serine/threonine + phosphate (substrate is a FHA-domain-containing protein interacting with FtsZ, GtsQ, and PapA5, cell division); Mycobacterium tuberculosis [Janczarek 2018]
- [S-adenosylhomocysteine hydrolase]-serine/threonine phosphate + H2O -> [S-adenosylhomocysteine hydrolase]-serine/threonine + phosphate; Mycobacterium tuberculosis [Janczarek 2018]
- [SP-STK kinase]-serine/threonine phosphate + H2O -> [SP-STK kinase]-serine/threonine + phosphate; Streptococcus pyogenes serotype M1, Streptococcus pyogenes serotype M28 [Kant 2015]
- [SP-STK]-serine/threonine phosphate + H2O -> [SP-STK]-serine/threonine + phosphate (substrate is a serine/threonine protein kinase involved in cell signaling); Streptococcus pyogenes serotype M6, Streptococcus pyogenes serotype M6 ATCC BAA-946 [Janczarek 2018]
- [Stk1]-serine/threonine phosphate + H2O -> [Stk1]-serine/threonine + phosphate (substrate is a serine/threonine protein kinase involved in cell signaling and cell aggregation); Streptococcus agalactiae [Janczarek 2018]
- [Stk1]-serine/threonine phosphate + H2O -> [Stk1]-serine/threonine + phosphate (substrate is a serine/threonine protein kinase involved in cell signaling, membrane integrity, cell division, and cell wall biosynthesis); Staphylococcus aureus [Janczarek 2018]
- [Stk]-serine/threonine phosphate + H2O -> [Stk]-serine/threonine + phosphate (i.e. Stk P5AP, the substrate is a serine/threonine protein kinase involved in cell signaling, antibiotic resistance, and peptydoglycan biosynthesis); Enterococcus faecium [Janczarek 2018]
- [StkP]-serine/threonine phosphate + H2O -> [StkP]-serine/threonine + phosphate (substrate is a serine/threonine protein kinase involved in cell signaling); Streptococcus pneumoniae [Janczarek 2018]
- [superoxide dismutase]-serine/threonine phosphate + H2O -> [superoxide dismutase]-serine/threonine + phosphate; Listeria monocytogenes serotype 1/2a, Listeria monocytogenes serotype 1/2a ATCC BAA-679, Listeria monocytogenes serotype 1/2a EGD-e [Janczarek 2018]
- [tau protein]-serine/threonine phosphate + H2O -> [tau protein]-serine/threonine + phosphate; Homo sapiens [Hoffman 2017]
- [tubulin]-serine/threonine phosphate + H2O -> [tubulin]-serine/threonine + phosphate (PP2A preferentially dephosphorylates unassembled tubulin); Homo sapiens [Hoffman 2017]
- [YegI kinase]-serine/threonine phosphate + H2O -> [YegI kinase]-serine/threonine + phosphate (dephosphorylation of autophosphorylated Escherichia coli YegI. Gene yegI encodes the partner kinase YegI of PphC); Escherichia coli, Escherichia coli MG1655 [Rajagopalan 2018]
- [YezB]-serine/threonine phosphate + H2O -> [YezB]-serine/threonine + phosphate; Bacillus subtilis [Janczarek 2018]
- fructose-6-phosphate,2-kinase:fructose-2,6-bisphosphatase + H2O -> fructose-6-phosphate,2-kinase:fructose-2,6-bisphosphatase + phosphate (heterotrimeric phosphatase 2A catalyzing the dephosphorylation of fructose-6-phosphate,2-kinase:fructose-2,6-bisphosphatase); Rattus norvegicus [Nishimura 1995]
- myosin light chain phosphate + H2O -> myosin light chain + phosphate (myosin light chain phosphatase is a specific form of PP1); Homo sapiens [Eto 2009]
- phospho-Cdk2 + H2O -> Cdk6 + phosphate; Homo sapiens [Cohen 2004]
- phospho-Cdk6 + H2O -> Cdk6 + phosphate; Homo sapiens [Cohen 2004]
- phospho-L-serine + H2O -> L-serine + phosphate; Rattus norvegicus [Ichikawa 2004]
- phospho-L-threonine + H2O -> L-threonine + phosphate; Rattus norvegicus [Ichikawa 2004]
- phospho-L-tyrosine + H2O -> L-tyrosine + phosphate (preferred substrate); Rattus norvegicus [Ichikawa 2004]
- phospho-MKK + H2O -> MKK + phosphate; Homo sapiens [Cohen 2004]
- phospho-PA3347 + H2O -> PA3347 + phosphate (dephosphorylation of Ser56 by PA3346); Pseudomonas aeruginosa [Hsu 2008]
- phospho-TAK1 + H2O -> TAK1 + phosphate; Homo sapiens [Cohen 2004]
- phosphocasein + H2O -> casein + phosphate; Saccharolobus solfataricus [Leng 1995]
- phosphoprotein + H2O -> protein + phosphate; Bos taurus, Homo sapiens, Pyricularia oryzae, Pyricularia oryzae P131, Toxocara canis, Mus musculus, Trypanosoma brucei, Leishmania major, Arabidopsis thaliana [Nakai 1973, Nakai 1974, Rubiolo 2012, De Wever 2014, Du 2013, Ma 2014, Zhang 2013, Peti 2013, Sents 2013, Amsailale 2014, Haeseleer 2013, Okamura 2013, Kasa 2013, Gallet 2014, Norris-Mullins 2014, Chen 2014, Park 2012, Gregorio 2014, Uhrig 2013]
- phosphoprotein + H2O -> protein + phosphate (capable of dephosphorylating the major proteins involved in control of glycogen metabolism, glycolysis, gluconeogenesis, aromatic amino acid breakdown, fatty acid, cholesterol, and protein synthesis); Oryctolagus cuniculus [Tung 1985]
- phosphoprotein + H2O -> protein + phosphate (control of cholesterol genesis); Rattus norvegicus [Hegardt 1986]
- phosphoprotein + H2O -> protein + phosphate (involved in regulating exocytosis from the rat parotid gland via a cAMP-mediated process); Rattus norvegicus [Yokoyama 1996]
- phosphoprotein + H2O -> protein + phosphate (involved in the intracellular mechanism through which adrenocortical steroidogenesis is regulated, acting at a point after cAMP generation and action but proximal to the side-chain cleavage of cholesterol); Rattus norvegicus [Sayed 1997]
- phosphoprotein + H2O -> protein + phosphate (modulation of pyruvate dehydrogenase complex); Bos taurus [Reed 1987]
- phosphoprotein + H2O -> protein + phosphate (phosphatase PP3 stimulates the initiation of DNA-synthesis); Bos taurus [Honkanen 1991]
- phosphoprotein + H2O -> protein + phosphate (role in cAMP catabolism); Mammalia [Pallen 1985]
- phosphoprotein + H2O -> protein + phosphate (role of phosphatases in smooth muscle contractile systems); Meleagris gallopavo [Pato 1985]
- phosphopyruvate kinase + H2O -> pyruvate kinase + phosphate (regulation of protein kinase during the transition to anoxia and back to the normoxic state); Busycotypus canaliculatus [Brooks 1996]
- phosphorylated c-Myc + H2O -> c-Myc + phosphate; Homo sapiens [Li 2009]
- phosphorylated c-Myc + H2O -> c-Myc + phosphate (PP2A plays an important role in control of proto-oncogene c-Myc by destabilization of c-Myc and promotion of its ubiquitin-mediated degradation, PP2a has tumor-suppressor activity, c-Myc regulation is essential for normal cell function, overview); Homo sapiens [Arnold 2006]
- phosphorylated Ca2+/calmodulin-dependent protein kinase II + H2O -> Ca2+/calmodulin-dependent protein kinase II + phosphate (dephosphorylation of the autophosphorylated Thr286, PPM1F negatively regulates the multifunctional Ca2+/calmodulin-dependent protein kinase II, e.g. reducing the phosphorylation of vimentin); Homo sapiens [Harvey 2004]
- phosphorylated Cav1.2 + H2O -> Cav1.2 + phosphate (binding of PP2A to the L-type calcium channel Cav1.2 next to Ser1928, its main PKA site, is critical for Ser1928 dephosphorylation); Oryctolagus cuniculus [Hall 2006]
- phosphorylated Cbp1 + H2o -> Cbp1 + phosphate; Cryptococcus neoformans [Hilioti 2004]
- phosphorylated cyclin G1 + H2O -> cyclin G1 + phosphate (the B'alpha1 subunit of the serine/threonine protein phosphatase 2A, which binds to cyclin G1, can stabilize cyclin G1 under unstressed conditions and upon DNA damage, as well as inhibit the ability of cyclin G1 to be ubiquitinated); Homo sapiens [Li 2009]
- phosphorylated DNA-dependent protein kinase + H2O -> DNA-dependent protein kinase + phosphate (activation of DNA-dependent protein kinase to repair DNA double strand breaks by the process of nonhomologous end joining); Homo sapiens [Douglas 2001]
- phosphorylated Ebola virus VP30 protein + H2O -> Ebola virus VP30 protein + phosphate; Ebola virus sp. [Ilinykh 2014]
- phosphorylated ERK1 + H2O -> ERK1 + phosphate; Homo sapiens [Adams 2005]
- phosphorylated ERK2 + H2O -> ERK2 + phosphate; Homo sapiens [Vijayan 2005, Adams 2005]
- phosphorylated ERK2 + H2O -> ERK2 + phosphate (PP2A acts as a gate-keeper of extracellular signal-regulated kinase, ERK, activity in neuronal PC12 cells, the PP2A regulatory subunits Balpha and Bdelta target the PP2A heterotrimer to dephosphorylate and inactivate ERK, silencing of B subunits leads to hyperactivation of ERK stimulated by constitutively active MEK1, overview); Rattus norvegicus [Van Kanegan 2005]

References:
[Nakai 1973] Nakai, C.; Thomas, J.A. Substrate specificity of glycogen synthase phosphatase from bovine heart: action on phosphorylase a and histone (1973), Biochem. Biophys. Res. Commun., 52, 530-536.
[Pallen 1985] Pallen, C.J.; Sharma, R.K.; Matsui, H.M.; Wang, J.H. Substrate specificity and metal activation of calcineurin (1985), Adv. Protein Phosphatases, 1, 147-162.
[Pato 1985] Pato, M.D. Properties of the smooth muscle phosphatase from turkey gizzard (1985), Adv. Protein Phosphatases, 1, 367-382.
[Hegardt 1986] Hegardt, F.G. Regulation of rat liver HMG-CoA reductase by reductase kinase and the cytosolic and microsomal protein phosphatases (1986), Adv. Protein Phosphatases, 3, 1-30.
[Reed 1987] Reed, L.J.; Damuni, Z. Mitochondrial protein phosphatases (1987), Adv. Protein Phosphatases, 4, 59-76.
[Tung 1985] Tung, H.Y.L.; Alemany, S.; Cohen, P. The protein phosphatases involved in cellular regulation. 2. Purification, subunit structure and properties of protein phosphatases-2A0, 2A1, and 2A2 from rabbit skeletal muscle (1985), Eur. J. Biochem., 148, 253-263.
[Honkanen 1991] Honkanen, R.E.; Zwiller, J.; Daily, S.L.; Khatra, B.S.; Dukelow, M.; Boynton, A.L. Identification, purification, and characterization of a novel serine/threonine protein phosphatase from bovine brain (1991), J. Biol. Chem., 266, 6614-6619.
[Nishimura 1995] Nishimura, M.; Uyeda, K. Purification and characterization of a novel xylulose 5-phosphate-activated protein phosphatase catalyzing dephosphorylation of fructose-6-phosphate,2-kinase:fructose-2,6-bisphosphatase (1995), J. Biol. Chem., 270, 26341-26346.
[Yokoyama 1996] Yokoyama, N.; Kobayashi, T.; Tamura, S.; Sugiya, H. Purification and characterization of protein phosphatase 2C in rat parotid acinar cells: two forms of Mg2+-avtivated histone phosphatase and phosphorylation by cAMP-dependent protein kinase (1996), Arch. Biochem. Biophys., 331, 1-8.
[Brooks 1996] Brooks, S.P.J.; Storey, K.B. Purification and characterization of a protein phosphatase that dephosphorylates pyruvate kinase in an anoxia tolerant animal (1996), Biochem. Mol. Biol. Int., 38, 1223-1234.
[Sayed 1997] Sayed, S.B.; Whitehouse, B.J.; Jones, P.M. Phosphoserine/threonine phosphatases in the rat adrenal cortex: a role in the control of steroidogenesis? (1997), J. Endocrinol., 154, 449-458.
[Nakai 1974] Nakai, C.; Thomas, J.A. Properties of a phosphoprotein phosphatase from bovine heart with activity on glycogen synthase, phosphorylase, and histone (1974), J. Biol. Chem., 249, 6459-6467.
[Douglas 2001] Douglas, P.; Moorhead, G.B.G.; Ye, R.; Lees-Miller, S.P. Protein phosphatases regulate DNA-dependent protein kinase activity (2001), J. Biol. Chem., 276, 18992-18998.
[Cohen 2004] Cohen, P.T.W Overview of protein serine/threonine phosphatases (2004), Topics in Current Genetics (Arino, J. , Alexander, D. R. Eds. ) Springer, 5, 1-20.
[Hilioti 2004] Hilioti, Z.; Cunningham, K.W. Calcineurin: roles of the Ca2+/calmodulin-dependent protein phosphatase in diverse eukaryotes (2004), Topics in Current Genetics (Arino, J. , Alexander, D. R. Eds. ) Springer, 5, 73-90.
[Hall 2006] Hall, D.D.; Feekes, J.A.; Arachchige Don, A.S.; Shi, M.; Hamid, J.; Chen, L.; Strack, S.; Zamponi, G.W.; Horne, M.C.; Hell, J.W. Binding of protein phosphatase 2A to the L-type calcium channel Cav1.2 next to Ser1928, its main PKA site, is critical for Ser1928 dephosphorylation (2006), Biochemistry, 45, 3448-3459.
[Gallego 2005] Gallego, M.; Virshup, D.M. Protein serine/threonine phosphatases: life, death, and sleeping (2005), Curr. Opin. Cell Biol., 17, 197-202.
[Cohen 2005] Cohen, P.T.; Philp, A.; Vazquez-Martin, C. Protein phosphatase 4 - from obscurity to vital functions (2005), FEBS Lett., 579, 3278-3286.
[Ichikawa 2004] Ichikawa, E.; Tsurusaki, Y.; Yamaguchi, M. Suppressive effect of regucalcin on protein phosphatase activity in the heart cytosol of normal and regucalcin transgenic rats (2004), Int. J. Mol. Med., 13, 289-293.
[Harvey 2004] Harvey, B.P.; Banga, S.S.; Ozer, H.L. Regulation of the multifunctional Ca2+/calmodulin-dependent protein kinase II by the PP2C phosphatase PPM1F in fibroblasts (2004), J. Biol. Chem., 279, 24889-24898.
[Vijayan 2005] Vijayan, K.V.; Liu, Y.; Sun, W.; Ito, M.; Bray, P.F. The Pro33 isoform of integrin beta3 enhances outside-in signaling in human platelets by regulating the activation of serine/threonine phosphatases (2005), J. Biol. Chem., 280, 21756-21762.
[Van Kanegan 2005] Van Kanegan, M.J.; Adams, D.G.; Wadzinski, B.E.; Strack, S. Distinct protein phosphatase 2A heterotrimers modulate growth factor signaling to extracellular signal-regulated kinases and Akt (2005), J. Biol. Chem., 280, 36029-36036.
[Adams 2005] Adams, D.G.; Coffee, R.L., Jr.; Zhang, H.; Pelech, S.; Strack, S.; Wadzinski, B.E. Positive regulation of Raf1-MEK1/2-ERK1/2 signaling by protein serine/threonine phosphatase 2A holoenzymes (2005), J. Biol. Chem., 280, 42644-42654.
[Arnold 2006] Arnold, H.K.; Sears, R.C. Protein phosphatase 2A regulatory subunit B56alpha associates with c-myc and negatively regulates c-myc accumulation (2006), Mol. Cell. Biol., 26, 2832-2844.
[Terrak 2004] Terrak, M.; Kerff, F.; Langsetmo, K.; Tao, T.; Dominguez, R. Structural basis of protein phosphatase 1 regulation (2004), Nature, 429, 780-784.
[Kim 2008] Kim, S.I.; Kwak, J.H.; Wang, L.; Choi, M.E. Protein phosphatase 2A is a negative regulator of transforming growth factor-beta1-induced TAK1 activation in mesangial cells (2008), J. Biol. Chem., 283, 10753-10763.
[Hsu 2008] Hsu, J.L.; Chen, H.C.; Peng, H.L.; Chang, H.Y. Characterization of the histidine-containing phosphotransfer protein B-mediated multistep phosphorelay system in Pseudomonas aeruginosa PAO1 (2008), J. Biol. Chem., 283, 9933-9944.
[Li 2009] Li, H.; Okamoto, K.; Peart, M.J.; Prives, C. Lysine-independent turnover of cyclin G1 can be stabilized by Balpha subunits of protein phosphatase 2A (2009), Mol. Cell. Biol., 29, 919-928.
[Eto 2009] Eto, M. Regulation of cellular protein phosphatase-1 (PP1) by phosphorylation of the CPI-17 family, C-kinase-activated PP1 inhibitors (2009), J. Biol. Chem., 284, 35273-35277.
[Leng 1995] Leng, J.; Cameron, A.J.; Buckel, S.; Kennelly, P.J. Isolation and cloning of a protein-serine/threonine phosphatase from an archaeon (1995), J. Bacteriol., 177, 6510-6517.
[Reimann 2013] Reimann, J.; Esser, D.; Orell, A.; Amman, F.; Pham, T.K.; Noirel, J.; Lindas A.C.; Bernander, R.; Wright, P.C.; Siebers, B.; Albers, S.V. Archaeal signal transduction: impact of protein phosphatase deletions on cell size, motility, and energy metabolism in Sulfolobus acidocaldarius (2013), Mol. Cell. Proteomics, 12, 3908-3923.
[Rubiolo 2012] Rubiolo, J.A.; Lopez-Alonso, H.; Alfonso, A.; Vega, F.V.; Vieytes, M.R.; Botana, L.M. Characterization and activity determination of the human protein phosphatase 2A catalytic subunit alpha expressed in insect larvae (2012), Appl. Biochem. Biotechnol., 167, 918-928.
[De Wever 2014] De Wever, V.; Nasa, I.; Chamousset, D.; Lloyd, D.; Nimick, M.; Xu, H.; Trinkle-Mulcahy, L.; Moorhead, G.B. The human mitotic kinesin KIF18A binds protein phosphatase 1 (PP1) through a highly conserved docking motif (2014), Biochem. Biophys. Res. Commun., 453, 432-437.
[Du 2013] Du, Y.; Shi, Y.; Yang, J.; Chen, X.; Xue, M.; Zhou, W.; Peng, Y.L. A serine/threonine-protein phosphatase PP2A catalytic subunit is essential for asexual development and plant infection in Magnaporthe oryzae (2013), Curr. Genet., 59, 33-41.
[Ma 2014] Ma, G.X.; Zhou, R.Q.; Hu, S.J.; Huang, H.C.; Zhu, T.; Xia, Q.Y. Molecular characterization and functional analysis of serine/threonine protein phosphatase of Toxocara canis (2014), Exp. Parasitol., 141, 55-61.
[Zhang 2013] Zhang, M.; Yogesha, S.D.; Mayfield, J.E.; Gill, G.N.; Zhang, Y. Viewing serine/threonine protein phosphatases through the eyes of drug designers (2013), FEBS J., 280, 4739-4760.
[Peti 2013] Peti, W.; Nairn, A.C.; Page, R. Structural basis for protein phosphatase 1 regulation and specificity (2013), FEBS J., 280, 596-611.
[Sents 2013] Sents, W.; Ivanova, E.; Lambrecht, C.; Haesen, D.; Janssens, V. The biogenesis of active protein phosphatase 2A holoenzymes: a tightly regulated process creating phosphatase specificity (2013), FEBS J., 280, 644-661.
[Amsailale 2014] Amsailale, R.; Beyaert, M.; Smal, C.; Janssens, V.; Van Den Neste, E.; Bontemps, F. Protein phosphatase 2A regulates deoxycytidine kinase activity via Ser-74 dephosphorylation (2014), FEBS Lett., 588, 727-732.
[Haeseleer 2013] Haeseleer, F.; Sokal, I.; Gregory, F.D.; Lee, A. Protein phosphatase 2A dephosphorylates CaBP4 and regulates CaBP4 function (2013), Invest. Ophthalmol. Vis. Sci., 54, 1214-1226.
[Ilinykh 2014] Ilinykh, P.A.; Tigabu, B.; Ivanov, A.; Ammosova, T.; Obukhov, Y.; Garron, T.; Kumari, N.; Kovalskyy, D.; Platonov, M.O.; Naumchik, V.S.; Freiberg, A.N.; Nekhai, S.; Bukreyev, A. Role of protein phosphatase 1 in dephosphorylation of Ebola virus VP30 protein and its targeting for the inhibition of viral transcription (2014), J. Biol. Chem., 289, 22723-22738.
[Okamura 2013] Okamura, H.; Yoshida, K.; Yang, D.; Haneji, T. Protein phosphatase 2A Calpha regulates osteoblast differentiation and the expressions of bone sialoprotein and osteocalcin via osterix transcription factor (2013), J. Cell. Physiol., 228, 1031-1037.
[Kasa 2013] Kasa, A.; Czikora, I.; Verin, A.D.; Gergely, P.; Csortos, C. Protein phosphatase 2A activity is required for functional adherent junctions in endothelial cells (2013), Microvasc. Res., 89, 86-94.
[Gallet 2014] Gallet, C.; Demonchy, R.; Koppel, C.; Grellier, P.; Kohl, L. A Protein Phosphatase 1 involved in correct nucleus positioning in trypanosomes (2014), Mol. Biochem. Parasitol., 192, 49-54.
[Norris-Mullins 2014] Norris-Mullins, B.; Vacchina, P.; Morales, M.A. Catalytic activity of a novel serine/threonine protein phosphatase PP5 from Leishmania major (2014), Parasite, 21, 25.
[Chen 2014] Chen, J.; Hu, R.; Zhu, Y.; Shen, G.; Zhang, H. Arabidopsis thaliana phosphotyrosyl phosphatase activator is essential for protein phosphatase 2A holoenzyme assembly and plays important roles in hormone signaling, salt stress response, and plant development (2014), Plant Physiol., 166, 1519-1534.
[Park 2012] Park, J.H.; Kim, W.Y.; Chae, H.B.; Kim, M.G.; Lee, S.Y. Serine/threonine protein phosphatase 5 (PP5) interacts with substrate under heat stress conditions and forms protein complex in Arabidopsis (2012), Plant Signal. Behav., 7, 535-538.
[Gregorio 2014] Gregorio, L.K.; Esteves, S.L.; Fardilha, M. Protein phosphatase 1 catalytic isoforms: specificity toward interacting proteins (2014), Transl. Res., 164, 366-391.
[Uhrig 2013] Uhrig, R.G.; Labandera, A.M.; Moorhead, G.B. Arabidopsis PPP family of serine/threonine protein phosphatases: many targets but few engines (2013), Trends Plant Sci., 18, 505-513.
[LeMaire 2017] LeMaire, S.; Raghuram, V.; Grady, C.R.; Pickering, C.M.; Chou, C.-L.; Umejiego, E.N.; Knepper, M.A. Serine/threonine phosphatases and aquaporin-2 regulation in renal collecting duct (2017), Am. J. Physiol. Renal. Physiol., 312, F84-F95 .
[Hengge 2015] Hengge, A.C. Kinetic isotope effects in the characterization of catalysis by protein tyrosine phosphatases (2015), Biochim. Biophys. Acta, 1854, 1768-1775 .
[Peti 2015] Peti, W.; Page, R. Strategies to make protein serine/threonine (PP1, calcineurin) and tyrosine phosphatases (PTP1B) druggable Achieving specificity by targeting substrate and regulatory protein interaction sites (2015), Bioorg. Med. Chem., 23, 2781-2785 .
[Hollin 2016] Hollin, T.; De Witte, C.; Lenne, A.; Pierrot, C.; Khalife, J. Analysis of the interactome of the Ser/Thr protein phosphatase type 1 in Plasmodium falciparum (2016), BMC Genomics, 17, 246 .
[Ulrych 2016] Ulrych, A.; Holeckova, N.; Goldova, J.; Doubravova, L.; Benada, O.; Kofronova, O.; Halada, P.; Branny, P. Characterization of pneumococcal Ser/Thr protein phosphatase phpP mutant and identification of a novel PhpP substrate, putative RNA binding protein Jag (2016), BMC Microbiol., 16, 247 .
[Li 2018] Li, H.; Yang, D.; Ning, S.; Xu, Y.; Yang, F.; Yin, R.; Feng, T.; Han, S.; Guo, L.; Zhang, P.; Qu, W.; Guo, R.; Song, C.; Xiao, P.; Zhou, C.; Xu, Z.; Sun, J.P.; Yu, X. Switching of the substrate specificity of protein tyrosine phosphatase N12 by cyclin-dependent kinase 2 phosphorylation orchestrating 2 oncogenic pathways (2018), FASEB J., 32, 73-82 .
[Chawla 2017] Chawla, S.; Kundu, D.; Randhawa, A.; Mondal, A.K. The serine/threonine phosphatase DhSIT4 modulates cell cycle, salt tolerance and cell wall integrity in halo tolerant yeast Debaryomyces hansenii (2017), Gene, 606, 1-9 .
[Janczarek 2018] Janczarek, M.; Vinardell, J.M.; Lipa, P.; Karas, M. Hanks-type Serine/threonine protein kinases and phosphatases in bacteria roles in signaling and adaptation to various environments (2018), Int. J. Mol. Sci., 19, 2872-2901 .
[Rajagopalan 2018] Rajagopalan, K.; Dworkin, J. Identification and biochemical characterization of a novel protein phosphatase 2C-like Ser/Thr phosphatase in Escherichia coli (2018), J. Bacteriol., 200, e00225-18 .
[Sharma 2016] Sharma, A.K.; Arora, D.; Singh, L.K.; Gangwal, A.; Sajid, A.; Molle, V.; Singh, Y.; Nandicoori, V.K. Serine/threonine protein phosphatase PstP of Mycobacterium tuberculosis is necessary for accurate cell division and survival of pathogen (2016), J. Biol. Chem., 291, 24215-24230 .
[Heijman 2017] Heijman, J.; Ghezelbash, S.; Wehrens, X.H.T.; Dobrev, D. Serine/threonine phosphatases in atrial fibrillation (2017), J. Mol. Cell. Cardiol., 103, 110-120 .
[Chen 2016b] Chen, E.; Choy, M.S.; Petrenyi, K.; Konya, Z.; Erdoedi, F.; Dombradi, V.; Peti, W.; Page, R. Molecular insights into the fungus-specific serine/threonine protein phosphatase Z1 in Candida albicans (2016), mBio, 7, e00872-16 .
[Hoffman 2017] Hoffman, A.; Taleski, G.; Sontag, E. The protein serine/threonine phosphatases PP2A, PP1 and calcineurin A triple threat in the regulation of the neuronal cytoskeleton (2017), Mol. Cell. Neurosci., 84, 119-131 .
[Kant 2015] Kant, S.; Agarwal, S.; Pancholi, P.; Pancholi, V. The Streptococcus pyogenes orphan protein tyrosine phosphatase, SP-PTP, possesses dual specificity and essential virulence regulatory functions (2015), Mol. Microbiol., 97, 515-540 .
[Yun 2018] Yun, H.Y.; Lee, J.; Kim, H.; Ryu, H.; Shin, H.C.; Oh, B.H.; Ku, B.; Kim, S.J. Structural study reveals the temperature-dependent conformational flexibility of Tk-PTP, a protein tyrosine phosphatase from Thermococcus kodakaraensis KOD1 (2018), PLoS ONE, 13, e0197635 .
[Calvayrac 2018] Calvayrac, O.; Pradines, A.; Favre, G. RHOB expression controls the activity of serine/threonine protein phosphatase PP2A to modulate mesenchymal phenotype and invasion in non-small cell lung cancers (2018), Small GTPases, 9, 339-344 .